CPD-17882 (cpd36713) in ModelSEED biochemistry

formula C18H34N4O9PR2S, charge 1; SMILES *[NH2+][C@@H](COP(=O)([O-])OCC(C)(C)[C@@H](O)C(=O)NCCC(=O)NCCSC(=O)C(C)(C)[NH3+])C(*)=O

Synonyms: a 2-aminoisobutanoyl-[acp]

MetaCyc CPD-17882

Formed in:
- ATP + 2-Aminoisobutyric acid + ACP <=> PPi + AMP + CPD-17882 (rxn41697)
Consumed in:
- H2O + ATP + fumiquinazoline F-indoline-3'-ol + CPD-17882 <=> PPi + AMP + 2 H+ + CPD-17883 (rxn48513)